momilactone-A synthase
Rhea reaction RHEA:25363

Enzyme classification: EC 1.1.1.295, momilactone-A synthase
Equation: 3beta-hydroxy-9beta-pimara-7,15-dien-19,6beta-olide + NAD(+) = momilactone A + NADH + H(+)
Participants:
- 3beta-hydroxy-9beta-pimara-7,15-dien-19,6beta-olide [3β-hydroxy-9β-pimara-7,15-dien-19,6β-olide]: CHEBI:49195; formula C20H28O3, charge 0; SMILES C=C[C@]1(C)CC[C@@H]2C(=C[C@H]3OC(=O)[C@]4(C)[C@H]3[C@]2(C)CC[C@@H]4O)C1
- NAD(+) [NAD(1−)]: CHEBI:57540; formula C21H26N7O14P2, charge -1; SMILES NC(=O)c1ccc[n+]([C@@H]2O[C@H](COP(=O)([O-])OP(=O)([O-])OC[C@H]3O[C@@H](n4cnc5c(N)ncnc54)[C@H](O)[C@@H]3O)[C@@H](O)[C@H]2O)c1
- momilactone A: CHEBI:49191; formula C20H26O3, charge 0; SMILES C=C[C@]1(C)CC[C@@H]2C(=C[C@H]3OC(=O)[C@@]4(C)C(=O)CC[C@@]2(C)[C@@H]34)C1
- NADH [NADH(2−)]: CHEBI:57945; formula C21H27N7O14P2, charge -2; SMILES NC(=O)C1=CN([C@@H]2O[C@H](COP(=O)([O-])OP(=O)([O-])OC[C@H]3O[C@@H](n4cnc5c(N)ncnc54)[C@H](O)[C@@H]3O)[C@@H](O)[C@H]2O)C=CC1
- H(+) [hydron]: CHEBI:15378; formula H, charge 1; SMILES [H+]
Reaction SMILES (left to right): [H][C@@]12[C@]3(C)CC[C@H](O)[C@]1(C)C(=O)O[C@]2([H])/C=C1/C[C@](C)(C=C)CC[C@]13[H].NC(=O)C1=CC=C[N+]([C@@H]2O[C@H](COP(=O)([O-])OP(=O)([O-])OC[C@H]3O[C@@H](N4C=NC5=C4N=CN=C5N)[C@H](O)[C@@H]3O)[C@@H](O)[C@H]2O)=C1>>[H][C@]12[C@]3(C)C(=O)CC[C@]1(C)[C@]1([H])CC[C@@](C)(C=C)C/C1=C/[C@@]2([H])OC3=O.NC(=O)C1=CN([C@@H]2O[C@H](COP(=O)([O-])OP(=O)([O-])OC[C@H]3O[C@@H](N4C=NC5=C4N=CN=C5N)[C@H](O)[C@@H]3O)[C@@H](O)[C@H]2O)C=CC1.[H+]
Status: approved, chemically balanced.
Gene Ontology function: GO:0102960 momilactone-A synthase [NAD(P)H] activity
Cross-references: MetaCyc RXN-9290; KEGG R08916

Enzymes curated in Swiss-Prot (1 proteins, 1 organisms):
- Oryza sativa subsp. japonica (Rice): Os04g0179200, Momilactone A synthase (Q7FAE1)

Literature: PMID:12005050, PMID:17872948
